Possible Homo sapiens genes, matched automatically to the figure's text: NFATC1, GSK3B, NFATC4, NFATC2, NFATC3, NFAT5

Caption: Functional diagram of the calcineurin/NFATc1 signaling pathway. (According to Liu et al. [], revised). ECC – electromechanical coupling, CaN – calcineurin. Explanations are provided in the text.
Paper: From Slow to Fast: Hypogravity-Induced Remodeling of Muscle Fiber Myosin Phenotype. B. S. Shenkman. Acta Naturae. 2016 Oct-Dec;8(4):47-59. PMC5199206, F2
Pathway figure: Functional diagram of the calcineurin/NFATc1 signaling pathway
